One subsystem of iAM_Pf480, a genome-scale metabolic model of Plasmodium falciparum 3D7: 5 reactions and 2 genes.
The model file names no subsystems; reactions are grouped by the subsystem or pathway that their identifiers have in BiGG, VMH, KEGG or MetaCyc, so a group may be only a fragment of its pathway.

reaction | equation | compartment | EC | gene rule | PMID
FAD transport by free diffusion, mitochondria | FAD [cytosol] <-> FAD [mitochondria] | several | - | - | -
Dicarboxylate/tricarboxylate carrier (oaa:cit), mitochondrial | Citrate [mitochondria] + Oxaloacetate [cytosol] <-> Citrate [cytosol] + Oxaloacetate [mitochondria] | several | - | YHM2 [PF3D7_1223800] | -
Dicarboxylate/tricarboxylate carrier (akg:cit), mitochondrial | 2-Oxoglutarate [cytosol] + Citrate [mitochondria] <-> 2-Oxoglutarate [mitochondria] + Citrate [cytosol] | several | - | DTC [PF3D7_0823900] or YHM2 [PF3D7_1223800] | -
Dicarboxylate/tricarboxylate carrier (oaa:akg), mitochondrial | 2-Oxoglutarate [mitochondria] + Oxaloacetate [cytosol] <-> 2-Oxoglutarate [cytosol] + Oxaloacetate [mitochondria] | several | - | DTC [PF3D7_0823900] | -
FADH2 transport, mitochondria | FADH2 [cytosol] <-> FADH2 [mitochondria] | several | - | - | -

Subsystem: Transport, mitochondria